MNXR154415: Acetate transport in via proton symport

Reaction: 2 PMF (MNXM01) [side 1] + acetate (MNXM26) [side 1] = 2 PMF (MNXM01) [side 2] + acetate (MNXM26) [side 2]
Mass and charge balanced. Transport between compartments.
Compounds:
- PMF (MNXM01; mnx:PMF), H, charge 1, SMILES [H+]
- acetate (MNXM26; chebi:30089), C2H3O2, charge -1, SMILES CC(=O)[O-]

The same reaction in each source database:
- BiGG ACt5pp (Acetate transport in via proton symport): Acetate [cytosol] + 2 H+ [cytosol] = Acetate [periplasm] + 2 H+ [periplasm]
